Curated chemical-gene interactions, Comparative Toxicogenomics Database (part 5 of 8)
Organism: Homo sapiens

- [the compound co-treated with Estradiol] results in increased expression of IRX4 mRNA (PMID 17404688)
- [Estradiol co-treated with the compound] results in decreased expression of ISM1 mRNA (PMID 20660070)
- [Estradiol co-treated with the compound] results in increased expression of ITGA1 protein (PMID 11507064)
- PGR protein affects the reaction [[Estradiol co-treated with the compound] results in increased expression of ITGA1] (PMID 11507064)
- Resveratrol inhibits the reaction [[Estradiol co-treated with the compound] results in increased expression of ITGA1 protein] (PMID 11507064)
- Resveratrol inhibits the reaction [PGR protein affects the reaction [[Estradiol co-treated with the compound] results in increased expression of ITGA1]] (PMID 11507064)
- [Estradiol co-treated with the compound] results in decreased expression of ITGA2 mRNA (PMID 20660070)
- [the compound co-treated with Estradiol] results in increased expression of ITGA3 mRNA (PMID 20226447)
- [the compound co-treated with Estradiol] results in increased expression of ITGA5 mRNA (PMID 20226447)
- [the compound co-treated with Estradiol] results in decreased expression of ITGA6 mRNA (PMID 20226447)
- [the compound co-treated with Estradiol] results in decreased expression of ITGA8 mRNA (PMID 20226447)
- [the compound co-treated with Estradiol] results in increased expression of ITGB2 mRNA (PMID 20226447)
- [Estradiol co-treated with the compound] results in decreased expression of ITGB3 mRNA (PMID 20660070)
- [the compound co-treated with Estradiol] results in decreased expression of ITGB3 mRNA (PMID 17404688)
- [the compound co-treated with Estradiol] results in increased expression of ITGB3 mRNA (PMID 20226447)
- [the compound affects the activity of PGR protein alternative form] which affects the expression of ITGB4 mRNA (PMID 15866122)
- [the compound co-treated with Estradiol] results in decreased expression of ITGB4 mRNA (PMID 20226447)
- [the compound co-treated with Estradiol] results in increased expression of ITGB4 mRNA (PMID 20226447)
- [Estradiol co-treated with the compound] results in decreased expression of ITGB6 mRNA (PMID 20660070)
- [the compound co-treated with Estradiol] results in decreased expression of ITGB6 mRNA (PMID 17404688)
- perfluorooctanoic acid inhibits the reaction [the compound affects the expression of ITGB8 mRNA] (PMID 31896193)
- the compound inhibits the reaction [perfluorooctanoic acid inhibits the reaction [the compound affects the expression of ITGB8 mRNA]] (PMID 31896193)
- [Estradiol co-treated with the compound] results in increased expression of ITGBL1 mRNA (PMID 20660070)
- [the compound co-treated with Estradiol] results in increased expression of ITGBL1 mRNA (PMID 17404688)
- the compound inhibits the reaction [Estradiol results in decreased expression of ITGBL1 mRNA] (PMID 21795739)
- [the compound co-treated with Estradiol] results in decreased expression of ITM2A mRNA (PMID 17404688)
- [the compound co-treated with Estradiol] results in decreased expression of ITM2C mRNA (PMID 17404688)
- [Estradiol co-treated with the compound] results in decreased expression of ITPR1 mRNA (PMID 20660070)
- [Estradiol co-treated with the compound] results in decreased expression of JUP mRNA (PMID 20660070)
- [Estradiol co-treated with the compound] results in decreased expression of KAZN mRNA (PMID 20660070)
- [the compound co-treated with Estradiol] results in increased expression of KBTBD11 mRNA (PMID 17404688)
- [Estradiol co-treated with the compound] results in decreased expression of KCND2 mRNA (PMID 20660070)
- [Estradiol co-treated with the compound] results in decreased expression of KCNE3 mRNA (PMID 20660070)
- [Estradiol co-treated with the compound] results in increased expression of KCNE4 mRNA (PMID 20660070)
- [Estradiol co-treated with the compound] results in increased expression of KCNG1 mRNA (PMID 20660070)
- [the compound co-treated with Estradiol] results in increased expression of KCNG1 mRNA (PMID 17404688)
- [the compound co-treated with Estradiol] results in increased expression of KCNJ8 mRNA (PMID 17404688)
- [Estradiol co-treated with the compound] results in increased expression of KCNMA1 mRNA (PMID 20660070)
- the compound inhibits the reaction [Estradiol results in increased activity of KCNMA1 protein] (PMID 18068743)
- [Estradiol co-treated with the compound] results in decreased expression of KCNN4 mRNA (PMID 20660070)
- the compound promotes the reaction [Estradiol results in increased expression of KLF4 mRNA] (PMID 21795739)
- perfluorooctanoic acid inhibits the reaction [the compound affects the expression of KLF5 mRNA] (PMID 31896193)
- the compound inhibits the reaction [perfluorooctanoic acid inhibits the reaction [the compound affects the expression of KLF5 mRNA]] (PMID 31896193)
- [Estradiol co-treated with the compound] results in decreased expression of KLHL23 mRNA (PMID 20660070)
- [Estradiol co-treated with the compound] results in decreased expression of KLHL24 mRNA (PMID 20660070)
- [Estradiol co-treated with the compound] results in increased expression of KLHL29 mRNA (PMID 20660070)
- [Estradiol co-treated with the compound] results in increased expression of KLHL31 mRNA (PMID 20660070)
- [Estrogens co-treated with the compound] results in increased expression of KLK10 mRNA (PMID 20686372)
- [the compound co-treated with Estradiol] results in decreased expression of KLRB1 mRNA (PMID 17404688)
- [the compound co-treated with Estradiol] results in decreased expression of KLRC3 mRNA (PMID 17404688)
- [Estradiol co-treated with the compound] results in decreased expression of KRT23 mRNA (PMID 20660070)
- [the compound co-treated with Estradiol] results in decreased expression of KRT23 mRNA (PMID 17404688)
- [Estradiol co-treated with the compound] results in increased expression of KRT6A mRNA (PMID 20660070)
- [the compound co-treated with Estradiol] results in increased expression of KRT6A mRNA (PMID 17404688)
- [the compound co-treated with Estradiol] results in increased expression of KRT6B mRNA (PMID 17404688)
- [Estradiol co-treated with the compound] results in decreased expression of KYNU mRNA (PMID 20660070)
- [the compound co-treated with Estradiol] results in decreased expression of LAMA3 mRNA (PMID 17404688)
- [Estradiol co-treated with the compound] results in decreased expression of LAMA4 mRNA (PMID 20660070)
- [Estradiol co-treated with the compound] results in decreased expression of LAMB3 mRNA (PMID 20660070)
- [the compound co-treated with Estradiol] results in increased expression of LAMB3 mRNA (PMID 20226447)
- [the compound co-treated with Estradiol] results in increased expression of LAMC1 mRNA (PMID 20226447)
- [Estradiol co-treated with the compound] results in decreased expression of LAMC2 mRNA (PMID 20660070)
- [the compound co-treated with Estradiol] results in decreased expression of LCK mRNA (PMID 17404688)
- [the compound co-treated with Triclosan] results in increased expression of LEFTY1 mRNA (PMID 26604029)
- [Estradiol co-treated with the compound] results in decreased expression of LEFTY2 mRNA (PMID 20660070)
- [Estradiol co-treated with the compound] results in decreased expression of LEMD1 mRNA (PMID 20660070)
- LEP protein inhibits the reaction [8-Bromo Cyclic Adenosine Monophosphate results in increased chemical synthesis of the compound] (PMID 19849856)
- LEPR protein affects the reaction [LEP protein inhibits the reaction [8-Bromo Cyclic Adenosine Monophosphate results in increased chemical synthesis of the compound]] (PMID 19849856)
- [Estradiol co-treated with the compound] results in decreased expression of LFNG mRNA (PMID 20660070)
- [Estradiol co-treated with the compound] results in decreased expression of LGALS3 mRNA (PMID 20660070)
- DDT inhibits the reaction [LHB protein results in increased secretion of the compound] (PMID 33638691)
- [LHB protein affects the secretion of Cyclic AMP] which results in increased secretion of the compound (PMID 23071612)
- LHB protein results in decreased abundance of the compound (PMID 23433069)
- LHB protein results in increased abundance of the compound (PMID 19926922)
- LHB protein results in increased secretion of the compound (PMID 15525572, 15967414, 33638691)
- N-(2-(4-bromocinnamylamino)ethyl)-5-isoquinolinesulfonamide inhibits the reaction [LHB protein results in increased secretion of the compound] (PMID 15967414)
- [Estradiol co-treated with the compound] results in decreased expression of LIF mRNA (PMID 20660070)
- [Estradiol co-treated with the compound] results in increased expression of LMCD1 mRNA (PMID 20660070)
- [Estradiol co-treated with the compound] results in decreased expression of LOXL4 mRNA (PMID 20660070)
- [Estradiol co-treated with the compound] results in increased expression of LOXL4 mRNA (PMID 20660070)
- the compound inhibits the reaction [Estradiol results in increased expression of LOXL4 mRNA] (PMID 21795739)
- [Estradiol co-treated with the compound] results in increased expression of LPCAT3 mRNA (PMID 20660070)
- [Estradiol co-treated with the compound] results in increased expression of LRP4 mRNA (PMID 20660070)
- [Estradiol co-treated with the compound] results in decreased expression of LRP8 mRNA (PMID 20660070)
- [Estradiol co-treated with the compound] results in increased expression of LRRC1 mRNA (PMID 20660070)
- [Estradiol co-treated with the compound] results in decreased expression of LRRC17 mRNA (PMID 20660070)
- [the compound co-treated with Estradiol] results in decreased expression of LRRC32 mRNA (PMID 17404688)
- [Estradiol co-treated with the compound] results in decreased expression of LRRC8C mRNA (PMID 20660070)
- [the compound co-treated with Estradiol] results in decreased expression of LRRC8D mRNA (PMID 17404688)
- [Estradiol co-treated with the compound] results in decreased expression of LRRN1 mRNA (PMID 20660070)
- [Estradiol co-treated with the compound] results in increased expression of LSS mRNA (PMID 20660070)
- [Estradiol co-treated with the compound] results in increased expression of LTBP1 mRNA (PMID 20660070)
- [the compound co-treated with Estradiol] results in increased expression of LTBP1 mRNA (PMID 17404688)
- [the compound co-treated with Estradiol] results in decreased expression of LXN mRNA (PMID 17404688)
- [the compound co-treated with Estradiol] results in decreased expression of LYPD1 mRNA (PMID 17404688)
- [Estradiol co-treated with the compound] results in decreased expression of LYZ mRNA (PMID 20660070)
- [the compound co-treated with TGFB1 protein] results in increased expression of LZTFL1 mRNA (PMID 21768398)
- [Estradiol co-treated with the compound] results in increased expression of MAF mRNA (PMID 20660070)
- [Estradiol co-treated with the compound] results in increased expression of MAFB mRNA (PMID 20660070)
- [Estradiol co-treated with the compound] results in decreased expression of MAGED4 mRNA (PMID 20660070)
- [the compound co-treated with Estradiol] results in decreased expression of MAGED4 mRNA (PMID 17404688)
- [Estradiol co-treated with the compound] results in increased expression of MAOA mRNA (PMID 20660070)
- [the compound co-treated with Estradiol] results in increased expression of MAOA mRNA (PMID 17404688)
- [Estradiol co-treated with the compound] results in increased expression of MAOB mRNA (PMID 20660070)
- [the compound co-treated with Estradiol] results in increased expression of MAOB mRNA (PMID 17404688)
- [the compound co-treated with Estradiol] results in increased expression of MAP2K6 mRNA (PMID 17404688)
- [the compound co-treated with Estradiol] results in increased expression of MAP3K4 mRNA (PMID 18692832)
- [the compound co-treated with Estradiol] results in decreased expression of MAP3K7CL mRNA (PMID 17404688)
- [Estradiol co-treated with the compound] results in decreased expression of MAP4K4 mRNA (PMID 20660070)
- Mifepristone inhibits the reaction [the compound promotes the reaction [Estradiol results in increased phosphorylation of MAPK1 protein]] (PMID 15358673)
- the compound promotes the reaction [Estradiol results in increased phosphorylation of MAPK1 protein] (PMID 15358673)
- Mifepristone inhibits the reaction [the compound promotes the reaction [Estradiol results in increased phosphorylation of MAPK3 protein]] (PMID 15358673)
- the compound promotes the reaction [Estradiol results in increased phosphorylation of MAPK3 protein] (PMID 15358673)
- [Estradiol co-treated with the compound] results in decreased expression of MARCKS mRNA (PMID 20660070)
- [the compound co-treated with Estradiol] results in decreased expression of MARCKS mRNA (PMID 17404688)
- [Estradiol co-treated with the compound] results in increased expression of MATN2 mRNA (PMID 20660070)
- [the compound co-treated with Estradiol] results in decreased expression of MATN4 mRNA (PMID 17404688)
- [Estradiol co-treated with the compound] results in increased expression of MEGF10 mRNA (PMID 20660070)
- [Estradiol co-treated with the compound] results in decreased expression of MEX3A mRNA (PMID 20660070)
- [the compound co-treated with Estradiol] results in decreased expression of MFAP2 mRNA (PMID 17404688)
- [the compound co-treated with Estradiol] results in decreased expression of MFAP5 mRNA (PMID 17404688)
- [Estradiol co-treated with the compound] results in increased expression of MGST1 mRNA (PMID 20660070)
- [Estradiol co-treated with the compound] results in decreased expression of MIR100 mRNA (PMID 30328349)
- [Estradiol co-treated with the compound] results in decreased expression of MIR10A mRNA (PMID 30328349)
- [Estradiol co-treated with the compound] results in decreased expression of MIR1260B mRNA (PMID 30328349)
- [the compound co-treated with Estradiol] results in decreased expression of MIR1296 mRNA (PMID 22950660)
- [the compound co-treated with Estradiol] results in decreased expression of MIR134 mRNA (PMID 22950660)
- [the compound co-treated with Estradiol] results in decreased expression of MIR135B mRNA (PMID 22950660)
- [the compound co-treated with Estradiol] results in increased expression of MIR144 mRNA (PMID 22950660)
- [Estradiol co-treated with the compound] results in decreased expression of MIR145 mRNA (PMID 30328349)
- [Estradiol co-treated with the compound] results in decreased expression of MIR148A mRNA (PMID 30328349)
- [the compound co-treated with Estradiol] results in increased expression of MIR155 mRNA (PMID 22950660)
- [Estradiol co-treated with the compound] results in decreased expression of MIR181D mRNA (PMID 30328349)
- [the compound co-treated with Estradiol] results in decreased expression of MIR196B mRNA (PMID 22950660)
- [the compound co-treated with Estradiol] results in increased expression of MIR198 mRNA (PMID 22950660)
- [the compound co-treated with Estradiol] results in increased expression of MIR26B mRNA (PMID 22950660)
- [Estradiol co-treated with the compound] results in decreased expression of MIR27A mRNA (PMID 30328349)
- [Estradiol co-treated with the compound] results in decreased expression of MIR29C mRNA (PMID 30328349)
- [the compound co-treated with Estradiol] results in increased expression of MIR302A mRNA (PMID 22950660)
- [the compound co-treated with Estradiol] results in increased expression of MIR302B mRNA (PMID 22950660)
- [Estradiol co-treated with the compound] results in increased expression of MIR3178 mRNA (PMID 30328349)
- [Estradiol co-treated with the compound] results in decreased expression of MIR335 mRNA (PMID 30328349)
- [the compound co-treated with Estradiol] results in increased expression of MIR346 mRNA (PMID 22950660)
- [the compound co-treated with Estradiol] results in decreased expression of MIR34B mRNA (PMID 22950660)
- [Estradiol co-treated with the compound] results in decreased expression of MIR365A mRNA (PMID 30328349)
- [the compound co-treated with Estradiol] results in decreased expression of MIR411 mRNA (PMID 22950660)
- [Estradiol co-treated with the compound] results in increased expression of MIR423 mRNA (PMID 30328349)
- [Estradiol co-treated with the compound] results in decreased expression of MIR424 mRNA (PMID 30328349)
- [Estradiol co-treated with the compound] results in decreased expression of MIR4324 mRNA (PMID 30328349)
- [Estradiol co-treated with the compound] results in increased expression of MIR4488 mRNA (PMID 30328349)
- [Estradiol co-treated with the compound] results in increased expression of MIR4497 mRNA (PMID 30328349)
- [the compound co-treated with Estradiol] results in decreased expression of MIR449A mRNA (PMID 22950660)
- [Estradiol co-treated with the compound] results in increased expression of MIR4508 mRNA (PMID 30328349)
- [the compound co-treated with Estradiol] results in decreased expression of MIR455 mRNA (PMID 22950660)
- [Estradiol co-treated with the compound] results in increased expression of MIR4787 mRNA (PMID 30328349)
- [the compound co-treated with Estradiol] results in decreased expression of MIR502 mRNA (PMID 22950660)
- [the compound co-treated with Estradiol] results in increased expression of MIR503 mRNA (PMID 22950660)
- [the compound co-treated with Estradiol] results in decreased expression of MIR542 mRNA (PMID 22950660)
- [the compound co-treated with Estradiol] results in increased expression of MIR563 mRNA (PMID 22950660)
- [the compound co-treated with Estradiol] results in decreased expression of MIR618 mRNA (PMID 22950660)
- [the compound co-treated with Estradiol] results in decreased expression of MIR675 mRNA (PMID 22950660)
- [Estradiol co-treated with the compound] results in decreased expression of MIR6769A mRNA (PMID 30328349)
- [Estradiol co-treated with the compound] results in decreased expression of MIR765 mRNA (PMID 30328349)
- [the compound co-treated with Estradiol] results in increased expression of MIR876 mRNA (PMID 22950660)
- [the compound co-treated with Estradiol] results in decreased expression of MIR95 mRNA (PMID 22950660)
- [Estradiol co-treated with the compound] results in decreased expression of MIR99A mRNA (PMID 30328349)
- [the compound co-treated with Estradiol] results in decreased expression of MIR99A mRNA (PMID 22950660)
- Copper promotes the reaction [[the compound co-treated with Estrogens] results in decreased expression of MKI67 protein] (PMID 32004626)
- Lead inhibits the reaction [[the compound co-treated with Estrogens] results in decreased expression of MKI67 protein] (PMID 32004626)
- [Estradiol co-treated with the compound] results in decreased expression of MMP1 mRNA (PMID 20660070)
- [the compound co-treated with Estradiol] results in decreased expression of MMP1 mRNA (PMID 17404688)
- [Estradiol co-treated with the compound] results in decreased expression of MMP10 mRNA (PMID 20660070)
- [the compound co-treated with Estradiol] results in increased expression of MMP10 mRNA (PMID 20226447)
- [Estradiol co-treated with the compound] results in decreased expression of MMP11 mRNA (PMID 20660070)
- [the compound co-treated with Estradiol] results in decreased expression of MMP11 mRNA (PMID 17404688)
- [the compound co-treated with Estradiol] results in increased expression of MMP11 mRNA (PMID 20226447)
- the compound inhibits the reaction [Estradiol results in increased expression of MMP11 mRNA] (PMID 21795739)
- [Estradiol co-treated with the compound] results in increased expression of MMP14 protein (PMID 18829229)
- Estradiol inhibits the reaction [the compound results in increased expression of MMP14 mRNA] (PMID 18692832)
- [the compound co-treated with Estradiol] results in decreased expression of MMP14 mRNA (PMID 17404688)
- [the compound co-treated with Estradiol] results in decreased expression of MMP16 mRNA (PMID 20226447)
- [Estradiol co-treated with the compound] results in increased expression of and results in increased activity of MMP2 protein (PMID 18829229)
- [Estradiol co-treated with the compound] results in decreased expression of MMP27 mRNA (PMID 20660070)
- [the compound co-treated with Estradiol] results in decreased expression of MMP27 mRNA (PMID 17404688)
- [Estradiol co-treated with the compound] results in decreased secretion of MMP3 protein (PMID 16009159)
- [the compound co-treated with Estradiol] results in decreased expression of MMP3 mRNA (PMID 17404688)
- Tetrachlorodibenzodioxin inhibits the reaction [the compound results in decreased secretion of MMP3 protein] (PMID 16009159)
- Triclosan inhibits the reaction [the compound results in decreased expression of MMP3 mRNA] (PMID 26604029)
- [Estradiol co-treated with the compound] results in decreased expression of MMP7 mRNA (PMID 20660070)
- [Estradiol co-treated with the compound] results in decreased secretion of MMP7 protein (PMID 16009159)
- Tetrachlorodibenzodioxin inhibits the reaction [the compound results in decreased secretion of MMP7 protein] (PMID 16009159)
- [the compound co-treated with Estradiol] results in decreased expression of MMP9 mRNA (PMID 17404688)
- [the compound co-treated with Estradiol] results in increased expression of MMP9 mRNA (PMID 20226447)
- [the compound co-treated with Triclosan] results in increased expression of MMP9 mRNA (PMID 26604029)
- [Estradiol co-treated with the compound] results in decreased expression of MPP1 mRNA (PMID 20660070)
- [Estradiol co-treated with the compound] results in increased expression of MRAS mRNA (PMID 20660070)
- [Estradiol co-treated with the compound] results in decreased expression of MRPL27 mRNA (PMID 21453500)
- [Estradiol co-treated with the compound] results in decreased expression of MRPL49 mRNA (PMID 21453500)
- [the compound affects the activity of PGR protein alternative form] which affects the expression of MT1L mRNA (PMID 15866122)
- [the compound co-treated with Estradiol] results in increased expression of MT1M mRNA (PMID 17404688)
- [the compound co-treated with Estradiol] results in increased expression of MT1X mRNA (PMID 17404688)
- [the compound co-treated with Estradiol] results in decreased expression of MUC4 mRNA (PMID 17404688)
- [Estradiol co-treated with the compound] results in decreased expression of MXRA5 mRNA (PMID 20660070)
- Fulvestrant inhibits the reaction [the compound results in increased expression of MYBL1 mRNA] (PMID 33405908)
- [the compound co-treated with Estradiol] results in decreased expression of MYCN mRNA (PMID 17404688)
- [Estradiol co-treated with the compound] results in decreased expression of MYLK mRNA (PMID 20660070)
- [the compound co-treated with Estradiol] results in decreased expression of MYLK mRNA (PMID 17404688)
- [Estradiol co-treated with the compound] results in increased expression of MYOF mRNA (PMID 20660070)
- [Estradiol co-treated with the compound] results in increased expression of MYRIP mRNA (PMID 20660070)
- [Estradiol co-treated with the compound] results in increased expression of NAAA mRNA (PMID 20660070)
- [Estradiol co-treated with the compound] results in decreased expression of NAPSB mRNA (PMID 20660070)
- [Estradiol co-treated with the compound] results in increased expression of NAT1 mRNA (PMID 20660070)
- Mifepristone promotes the reaction [the compound affects the expression of NCMAP mRNA] (PMID 22414680)
- [the compound co-treated with Estradiol] results in increased expression of NCR2 mRNA (PMID 18692832)
- [Estradiol co-treated with the compound] results in increased expression of NDP mRNA (PMID 20660070)
- [the compound co-treated with Estradiol] results in increased expression of NDP mRNA (PMID 17404688)
- [Estradiol co-treated with the compound] results in increased expression of NEBL mRNA (PMID 20660070)
- [Estradiol co-treated with the compound] results in decreased expression of NEGR1 mRNA (PMID 21453500)
- [Estradiol co-treated with the compound] results in increased expression of NELL2 mRNA (PMID 20660070)
- [Estradiol co-treated with the compound] results in increased expression of NEO1 mRNA (PMID 20660070)
- [Estradiol co-treated with the compound] results in increased expression of NFIB mRNA (PMID 20660070)
- [the compound co-treated with Estradiol] results in increased expression of NFIB mRNA (PMID 17404688)
- Mifepristone inhibits the reaction [the compound inhibits the reaction [[Estradiol co-treated with TNF protein] results in increased activity of NFKB1 protein]] (PMID 15866594)
- the compound inhibits the reaction [[Estradiol co-treated with TNF protein] results in increased activity of NFKB1 protein] (PMID 15866594)
- [Estradiol co-treated with the compound] results in decreased expression of NGLY1 mRNA (PMID 20660070)
- [Estradiol co-treated with the compound] results in increased expression of NLRP5 mRNA (PMID 20660070)
- Mifepristone inhibits the reaction [the compound results in increased expression of NME2 mRNA] (PMID 15674352)
- [the compound co-treated with Estradiol] results in decreased expression of NMT1 mRNA (PMID 17404688)
- the compound promotes the reaction [Estradiol results in increased expression of NOG mRNA] (PMID 21795739)
- Mifepristone inhibits the reaction [the compound results in increased expression of NOS2 mRNA] (PMID 18710710)
- Mifepristone inhibits the reaction [the compound results in increased expression of NOS2 protein] (PMID 18710710)
- 2-(2-amino-3-methoxyphenyl)-4H-1-benzopyran-4-one inhibits the reaction [the compound promotes the reaction [Estradiol results in increased activity of NOS3 protein]] (PMID 15358673)
- 2-(2-amino-3-methoxyphenyl)-4H-1-benzopyran-4-one inhibits the reaction [the compound results in increased activity of NOS3 protein] (PMID 15358673)
- Mifepristone inhibits the reaction [the compound promotes the reaction [Estradiol results in increased activity of NOS3 protein]] (PMID 15358673)
- Mifepristone inhibits the reaction [the compound results in increased expression of and results in increased phosphorylation of NOS3 protein] (PMID 18710710)
- Mifepristone inhibits the reaction [the compound results in increased expression of NOS3 mRNA] (PMID 18710710)
- Mifepristone inhibits the reaction [the compound results in increased expression of NOS3 protein] (PMID 15358673)
- Org 31710 inhibits the reaction [the compound results in increased expression of NOS3 protein] (PMID 15358673)
- Org 31710 inhibits the reaction [the compound results in increased phosphorylation of NOS3 protein] (PMID 15358673)
- the compound promotes the reaction [Estradiol results in increased activity of NOS3 protein] (PMID 15358673)
- the compound results in increased expression of and results in increased phosphorylation of NOS3 protein (PMID 18710710)
- U 0126 inhibits the reaction [the compound results in increased phosphorylation of NOS3 protein] (PMID 18710710)
- Wortmannin inhibits the reaction [the compound promotes the reaction [Estradiol results in increased activity of NOS3 protein]] (PMID 15358673)
- Wortmannin inhibits the reaction [the compound results in increased activity of NOS3 protein] (PMID 15358673)
- Wortmannin inhibits the reaction [the compound results in increased phosphorylation of NOS3 protein] (PMID 18710710)
- the compound inhibits the reaction [NPC1 protein results in increased secretion of Cholesterol] (PMID 16174794)

Compound: Progesterone (MeSH D011374)
